Reaction: neoabietadienol + NADP(+) = H(+) + isopimara-7,15-dienal + NADPH
Mass and charge balanced.

The same reaction in each source database:
- ModelSEED: NADP + neoabietadienol = NADPH + H+ + Isopimaradienal

Names: alcohol dehydrogenase [NAD(P)+]; ALCOHOL-DEHYDROGENASE-NADP+-RXN.c.metaexp.CPD-8709_CPD-8728_NADP_NADPH; alcohol dehydrogenase [NAD(P)]; alcohol:NAD(P)+ oxidoreductase; aldehyde reductase (NADPH/NADH); retinal reductase; alcohol dehydrogenase [NAD(P)(+)]
EC numbers: 1.1.1.71 (alcohol dehydrogenase [NAD(P)(+)])
Source identifiers: ModelSEED rxn36270
MetaNetX MNXR181596
